Kinetic measurements of one enzymatic reaction
Lens culinaris: primary-amine oxidase (EC 1.4.3.21). Source: Inhibition of lentil copper/TPQ amine oxidase by the mechanism-based inhibitor derived from tyramine (PMID 15134347).
  forward direction; tissue seedling; pH 7, 37 °C; kcat/Km(4-Methoxyphenylethylamine) 1050 M^-1 s^-1, Km(4-Methoxyphenylethylamine) 0.0143 ± 0.0016 M, kcat 15.3 ± 1.7 s^-1

Reaction: H2O + O2 + 4-Methoxyphenylethylamine <-> NH3 + H2O2 + 4-Methoxyphenylacetaldehyde (SABIO-RK)